MNXR118195: linustatin beta-diglucosidase

Reaction: linamarin (MNXM1103402) + D-glucose (MNXM1364061) = Linustatin (MNXM60199) + H2O (WATER)
Mass and charge balanced.
EC numbers: 3.2.1.21 (beta-glucosidase)

The same reaction in each source database:
- MetaCyc RXN-13602 (linustatin beta-diglucosidase): linustatin + H2O => linamarin + D-glucopyranose
- ModelSEED rxn40791 (linustatin beta-diglucosidase): H2O + Linustatin = D-Glucose + Linamarin
